Organism: Bacillus cereus (strain G9842)

Sub-pathway: sn-glycerol 3-phosphate from glycerol
Step 1 of 1: Glycerol kinase, gene glpK (BCG9842_B4233), UniProt B7IKB1, EC 2.7.1.30
  glycerol + ATP = sn-glycerol 3-phosphate + ADP + H(+) [RHEA:21644]
  Regulation: Activated by phosphorylation and inhibited by fructose 1,6-bisphosphate (FBP).
  Function: Key enzyme in the regulation of glycerol uptake and metabolism. Catalyzes the phosphorylation of glycerol to yield sn-glycerol 3-phosphate.
  Evidence for the pathway: by sequence model

Pathway: glycerol degradation via glycerol kinase pathway (polyol metabolism) in Bacillus cereus (strain G9842).
